host glycan degradation locus of Bacteroides fragilis (PUL0555)

Experimentally studied polysaccharide utilization locus (dbCAN-PUL).
Substrate: host glycan
Direction: degradation
Organism: Bacteroides fragilis
Genome: NC_016776.1, 437949-454517
Loci: BF638R_0384-BF638R_0392
Evidence: gene deletion mutant and growth assay, qRT-PCR, microarray, enzyme activity assay
PMID: 25139987
CAZyme families: GH154,GH2,GH20,GH88,PL33_1
Paper: Efficient utilization of complex N-linked glycans is a selective advantage for Bacteroides fragilis in extraintestinal infections. 25139987, Proc Natl Acad Sci U S A. 2014 Sep 2;111(35):12901-6. doi: 10.1073/pnas.1407344111. Epub 2014 Aug 19.

Bacteroides fragilis is the most common anaerobe isolated from clinical infections, and in this report we demonstrate a characteristic of the species that is critical to their success as an opportunistic pathogen. Among the Bacteroides spp. in the gut, B. fragilis has the unique ability of efficiently harvesting complex N-linked glycans from the glycoproteins common to serum and serous fluid. This activity is mediated by an outer membrane protein complex designated as Don. Using the abundant serum glycoprotein transferrin as a model, it has been shown that B. fragilis alone can rapidly and efficiently deglycosylate this protein in vitro and that transferrin glycans can provide the sole source of carbon and energy for growth in defined media. We then showed that transferrin deglycosylation occurs in vivo when B. fragilis is propagated in the rat tissue cage model of extraintestinal growth, and that this ability provides a competitive advantage in vivo over strains lacking the don locus.

Genes in order:

BF638R_RS01790, 1-1221 (-): CAZyme, GH154
BF638R_RS01795, 1221-3308 (-): CAZyme, GH2
BF638R_RS01800, 3365-4900 (-): CAZyme, GH20
BF638R_RS01805, 4931-5842 (-): alkaline phosphatase
BF638R_RS01810, 5863-7074 (-): CAZyme, GH88
BF638R_RS01815, 7078-8985 (-): CAZyme, PL33_1
BF638R_RS01820, 9337-11184 (-): signal transduction protein, TPR_1
BF638R_RS01825, 11202-14555 (-): transporter, TC 1.B.14.6.1
BF638R_RS01830, 14920-16569 (+): transcription factor, HTH_AraC,HTH_AraC,DBD-SUPERFAMILY + 0036286,DBD-SUPERFAMILY + 0035607